# References for The FezAB Iron Transporter (FezAB) Family (TC 9.A.83)

Pi, H., R. Sun, J.R. McBride, A.R.S. Kruse, K.N. Gibson-Corley, E.S. Krystofiak, M.R. Nicholson, J.M. Spraggins, Q. Zhou, and E.P. Skaar. (2023). Clostridioides difficile ferrosome organelles combat nutritional immunity. Nature. [Epub: Ahead of Print]